MNXR109879: R05843

Reaction: NADH + H(+) + phenanthrene + O2 = (3S,4R)-3,4-dihydrophenanthrene-3,4-diol + NAD(+)
Mass and charge balanced.
Compounds:
- NADH (MNXM10; chebi:57945), C21H27N7O14P2, charge -2, SMILES NC(=O)C1=CN([C@@H]2O[C@H](COP(=O)([O-])OP(=O)([O-])OC[C@H]3O[C@@H](N4C=NC5=C4N=CN=C5N)[C@H](O)[C@@H]3O)[C@@H](O)[C@H]2O)C=CC1
- H(+) (MNXM1; mnx:PROTON), H, charge 1, SMILES [H+]
- phenanthrene (MNXM3689; chebi:28851), C14H10, charge 0, SMILES C1=CC2=CC=C3C=CC=CC3=C2C=C1
- O2 (MNXM735438; chebi:15379), O2, charge 0, SMILES O=O
- (3S,4R)-3,4-dihydrophenanthrene-3,4-diol (MNXM2749; chebi:15386), C14H12O2, charge 0, SMILES O[C@@H]1C2=C3C=CC=CC3=CC=C2C=C[C@@H]1O
- NAD(+) (MNXM8; chebi:57540), C21H26N7O14P2, charge -1, SMILES NC(=O)C1=CC=C[N+]([C@@H]2O[C@H](COP(=O)([O-])OP(=O)([O-])OC[C@H]3O[C@@H](N4C=NC5=C4N=CN=C5N)[C@H](O)[C@@H]3O)[C@@H](O)[C@H]2O)=C1
EC numbers: 1.13.11.-

The same reaction in each source database:
- KEGG R05843: Phenanthrene + NADH + H+ + Oxygen <=> (+)-cis-3,4-Dihydrophenanthrene-3,4-diol + NAD+
- MetaCyc RXN-12509: phenanthrene + NADH + H+ + dioxygen => (+)-cis-3,4-dihydrophenanthrene-3,4-diol + NAD+
- ModelSEED rxn06984 (R05843): NADH + O2 + H+ + Phenanthrene = NAD + (+)-cis-3,4-Dihydrophenanthrene-3,4-diol
